An enzyme

Reaction:
* ATP + H2O + a dipeptide-[dipeptide-binding protein][side 1] = ADP + phosphate + a dipeptide[side 2] + [dipeptide-binding protein][side 1]

Substrates:
* ATP; H2O; dipeptide-[dipeptide-binding protein][side 1]

Products:
* ADP; phosphate; dipeptide[side 2]; [dipeptide-binding protein][side 1]

This enzyme is ABC-type dipeptide transporter.
EC 7.4.2.9
Class: Translocases > Catalysing the translocation of amino acids and peptides > Linked to the hydrolysis of a nucleoside triphosphate
Systematic name: ATP phosphohydrolase (ABC-type, dipeptide-transporting)
Also called: dipeptide transporting ATPase; dipeptide ABC transporter; dppBCDF (gene names)

Comment:
* ATP-binding cassette (ABC) type transporter, characterized by the presence of two similar ATP-binding domains/proteins and two integral membrane domains/proteins. A bacterial enzyme that interacts with an extracytoplasmic substrate binding protein and mediates the uptake of di- and tripeptides. The enzyme from Pseudomonas aeruginosa can interact with five different substrate binding proteins.

History:
* EC 7.4.2.9 created 2018

References:
* Abouhamad WN et al. Peptide transport and chemotaxis in Escherichia coli and Salmonella typhimurium:  characterization of the dipeptide permease (Dpp) and the dipeptide-binding protein. Mol Microbiol 5:1035-47 (1991) PMID:1956284
* Sanz Y et al. Genetic and functional characterization of dpp genes encoding a dipeptide transport system in Lactococcus lactis. Arch Microbiol 175:334-43 (2001) PMID:11409543
* Li X et al. Structure of the nucleotide-binding domain of a dipeptide ABC transporter reveals a novel iron-sulfur cluster-binding domain. Acta Crystallogr D Biol Crystallogr 69:256-65 (2013) PMID:23385461
* Pletzer D et al. High-throughput screening of dipeptide utilization mediated by the ABC transporter DppBCDF and its substrate-binding proteins DppA1-A5 in Pseudomonas aeruginosa. PLoS One 9:e111311 (2014) PMID:25338022
